Compound: p-Glucosyloxymandelonitrile
KEGG compound C08330

Properties:
* Formula: C14H17NO7
* Exact mass: 311.1005
* Mol weight: 311.29

Classification:
* Phytochemical compounds > Amino acid related compounds > Cyanogenic glucosides > Cyanogenic glucosides derived from thyrosine
* Glycosides > O-glycosides > Cyanogenic glycosides

Cross-references:
* CAS: 22660-95-3
* PubChem: 10528
* ChEBI: 10626
* KNApSAcK: C00001443
* J-GLOBAL: J2.765.661G
